# glpABC

Organism: Escherichia coli K-12 MG1655
Source: RegulonDB 14.5
Location: 2352647-2356711, forward strand
Promoter sequences: the transcription start is the capital letter

Genes in order:
1. glpA (b2241): anaerobic glycerol-3-phosphate dehydrogenase subunit A
2. glpB (b2242): anaerobic glycerol-3-phosphate dehydrogenase subunit B
3. glpC (b2243): anaerobic glycerol-3-phosphate dehydrogenase subunit C

Transcription units:
- glpA, glpB, glpC, from promoter glpAp (sigma70), start -64 from glpA, sequence aatgttcaaaatgacgcatgaaatcacgtttcactttcgaattatgagcgaatatgcgcgAaatcaaacaattcatgtttt; activated by BasR-phosphorylated, FNR, CRP-cyclic-AMP, FlhDC, Fis; repressed by GlpR, ArcA-phosphorylated; ends at a mapped terminator. Strong evidence, PMID 3027032, 3286606, 1556120, 32385082, 31992590.
